A mathematical model (Loligo forbesii)

Compartments: unit_compartment (size 1)

Rules and equations
- V_neg = -V
- E = V + E_R
- V_L = E_L - E_R
- beta_n = 0.125 * exp(V / 80)
- alpha_h = 0.07 * exp(V / 20)
- V_Na = E_Na - E_R
- V_K = E_K - E_R
- i_K = g_K * n^4 * (V - V_K)
- i_Na = g_Na * m^3 * h * (V - V_Na)
- i_L = g_L * (V - V_L)
- beta_m = 4 * exp(V / 18)
- alpha_n = 0.01 * (V + 10) / (exp((V + 10) / 10) - 1)
- alpha_m = 0.1 * (V + 25) / (exp((V + 25) / 10) - 1)
- beta_h = 1 / (exp((V + 30) / 10) + 1)
- d(V)/dt = (I - (i_Na + i_K + i_L)) / Cm
- d(m)/dt = alpha_m * (1 - m) - beta_m * m
- d(h)/dt = alpha_h * (1 - h) - beta_h * h
- d(n)/dt = alpha_n * (1 - n) - beta_n * n

Parameters
V = 0 mV; I = 0; m = 0.052932; h = 0.59612; n = 0.31768; E_R = -75 mV; Cm = 1; g_Na = 120; g_K = 36; g_L = 0.3; E_Na = -190 mV; E_K = -63 mV
E_L = -85.613 mV

This is hodgkin-huxley squid-axon 1952 (BioModels BIOMD0000000020).

Organism: Loligo forbesii
Publication: PMID 12991237
Annotated as: GO:0019227, GO:0005248, GO:0005249, GO:0042757

This is an implementation of the Hodgkin-Huxley model of the electrical behavior of the squid axon membrane from:
A quantitative description of membrane current and its application to conduction and excitation in nerve.
A. L. Hodgkin and A. F. Huxley. (1952 ) Journal of Physiology 119(4): pp 500-544; pmID: 12991237 .
Abstract:
This article concludes a series of papers concerned with the flow of electric current through the surface membrane of a giant nerve fibre (Hodgkin,Huxley & Katz, 1952; Hodgkin & Huxley, 1952 a-c). Its general object is to discuss the results of the preceding papers (Part I), to put them into mathematical form (Part II) and to show that they will account for conduction and excitation in quantitative terms (Part III).
This SBML model uses the same formalism as the one described in the paper, contrary to modern versions:
* V describes the the membrane depolarisation relative to the resting potential of the membrane
* opposing to modern practice, depolarization is negative , not positive , so the sign of V is different
* inward transmembrane currents are considered positive (inward current positive), contrary to modern use
The changeable parameters are the equilibrium potentials( E_R, E_K, E_L, E_Na ), the membrane depolarization ( V ) and the initial sodium and potassium channel activation and inactivation coefficients ( m,h,n ). The initial values of m,h,n for the model were calculated for V = 0 using the equations from the article: n t=0 = α_n V=0 /(α_n V=0 + β_n V=0 ) and equivalent expressions for h and m .
For single excitations apply a negative membrane depolarization (V < 0). To achieve oscillatory behavior either change the resting potential to a more positive value or apply a constant negative ionic current (I < 0).
Two assignments for parameters in the model, alpha_n and alpha_m, are not defined at V=-10 resp. -25 mV. We did not change this to keep the formulas similar to the original publication and as most integrators seem not to have any problem with it. The limits at V=-10 and -25 mV are 0.1 for alpha_n resp. 1 for alpha_m.
We thank Mark W. Johnson for finding a bug in the model and his helpful comments.